MNXR117573: Trm9

Reaction: S-adenosyl-L-homocysteine + a 5-(2-methoxy-2-oxoethyl)uridine34 in tRNA = S-adenosyl-L-methionine + a carboxymethyluridine34 in tRNA
Mass and charge balanced.
Compounds:
- S-adenosyl-L-homocysteine (MNXM1102167; chebi:57856), C14H20N6O5S, charge 0, SMILES NC1=NC=NC2=C1N=CN2[C@@H]1O[C@H](CSCC[C@H]([NH3+])C(=O)[O-])[C@@H](O)[C@H]1O
- a 5-(2-methoxy-2-oxoethyl)uridine34 in tRNA (MNXM14837; metacycM:5-2-me-oxy-2-oxo-et-ur-34-tRNA), C12H14N2O14P2*2, charge -2, SMILES [*]OP(=O)([O-])OC[C@H]1O[C@@H](N2C=C(CC(=O)OC)C(=O)NC2=O)[C@H](O)[C@@H]1OP(=O)([O-])O[*]
- S-adenosyl-L-methionine (MNXM1363767; chebi:59789), C15H23N6O5S, charge 1, SMILES C[S+](CC[C@H]([NH3+])C(=O)[O-])C[C@H]1O[C@@H](N2C=NC3=C2N=CN=C3N)[C@H](O)[C@@H]1O
- a carboxymethyluridine34 in tRNA (MNXM16524; metacycM:carbo-me-ur-34-tRNA), C11H11N2O14P2*2, charge -3, SMILES [*]OP(=O)([O-])OC[C@H]1O[C@@H](N2C=C(CC(=O)[O-])C(=O)NC2=O)[C@H](O)[C@@H]1OP(=O)([O-])O[*]
EC numbers: 2.1.1.229 (tRNA (carboxymethyluridine(34)-5-O)-methyltransferase)

The same reaction in each source database:
- MetaCyc RXN-12461: S-adenosyl-L-methionine + a carboxymethyluridine34 in tRNA => a 5-(2-methoxy-2-oxoethyl)uridine34 in tRNA + S-adenosyl-L-homocysteine
- ModelSEED rxn22924 (Trm9; ABH8; ALKBH8; RXN-12461.c; S-adenosyl-L-methionine:tRNA (carboxymethyluridine34-5-O)-methyltransferase; tRNA (carboxymethyluridine34-5-O)-methyltransferase; tRNA methyltransferase 9): S-Adenosyl-L-methionine + carbo-me-ur-34-tRNA = S-Adenosyl-homocysteine + 5-2-me-oxy-2-oxo-et-ur-34-tRNA
